Synthesis, secretion, and inactivation of Glucose-dependent Insulinotropic Polypeptide (GIP)

Organism: Homo sapiens
Source: Reactome R-HSA-400511; GO: peptide hormone processing (GO:0016486)

In K cells of the intestine the transcription factors PAX6 and PDX-1 activate transcription of the gene encoding Glucose-dependent Insulinotropic Polypeptide (GIP, first called Gastric Inhibitory Peptide). ProGIP is cleaved in secretory granules by Prohormone Convertase 1 (PC1) at 2 sites to yield mature GIP. In response to fat the GIP is secreted into the bloodstream. The half-life of GIP in the bloodstream is determined by Dipeptidyl Peptidase IV, which cleaves 2 amino acids at the amino terminus of GIP, rendering it biologically inactive.
References, PMID: 17263764, 17498508, 19074620

Part of: Incretin synthesis, secretion, and inactivation

Steps in order:

(1) Synthesis of prepro-Glucose-dependent Insulinotropic Polypeptide (preproGIP) in intestinal K cells
Inputs: GIP gene [nucleoplasm]
Outputs: GIP(1-153) [endoplasmic reticulum lumen]
Positive regulators: GATA4 [nucleoplasm] | ISL1 [nucleoplasm] | PAX6 [nucleoplasm]
The transcription factors PDX-1 and PAX6 binds the promoter of the human GIP gene between 145 and 184 nucleotides upstream of the start of transcription and enhance transcription of GIP. In mouse Pdx-1 also increases the number of GIP-producing K cells. Consensus binding sites for other transcription factors such as AP-1, AP-2, and Sp1 have been identified in the promoter of the GIP gene but their role is unknown. The human GIP promoter is responsive to cAMP by an unknown mechanism.
References, PMID: 18593849, 16219666, 8428636
Leads to: step 2

(2) Signal peptidase hydrolyzes preproGIP to proGIP
Inputs: GIP(1-153)
Outputs: GIP(22-153)
Location: endoplasmic reticulum lumen
Enzyme or catalyst: Signal Peptidase [endoplasmic reticulum membrane], serine-type endopeptidase activity (EC 3.4.21.-)
The GIP mRNA is translated by ribosomes at the outer surface of the rough endoplasmic reticulum. The nascent peptide enters the endoplasmic reticulum through the translocon complex and the signal peptide is cleaved by the signal peptidase.
Where:
  Signal Peptidase = complex of SPCS2, SEC11A, SPCS1, SPCS3, SEC11C
References, PMID: 2890159
Leads to: step 3

(3) ProGIP translocates from the ER Lumen to secretory granules
Inputs: GIP(22-153) [endoplasmic reticulum lumen]
Outputs: GIP(22-153) [secretory granule lumen]
ProGIP transits from the lumen of the endoplasmic reticulum to secretory granules.
References, PMID: 10366038
Leads to: step 4

(4) PCSK1 hydrolyzes proGIP to GIP
Inputs: GIP(22-153)
Outputs: GIP(52-93)
Location: secretory granule lumen
Enzyme or catalyst: PC1:calcium cofactor, serine-type endopeptidase activity (EC 3.4.21.-)
Prohormone Convertase 1/3 in secretory granules cleaves Glucose Insulinotropic Polypeptide at Arg51 and Arg93, liberating the mature 42 amino acid GIP molecule.
Where:
  PC1:calcium cofactor = complex of Ca2+, PCSK1
Leads to: step 5

(5) Glucose-dependent Insulinotropic Polypeptide is secreted from intestinal K cells
Inputs: GIP(52-93) [secretory granule lumen]
Outputs: GIP(52-93) [extracellular region]
Positive regulators: FFAR1:fatty acid [plasma membrane] | GPR119:monoacylglycerol [plasma membrane]
GIP is secreted by intestinal K-cells in response to glucose, amino acids, and fats. In mice fatty acids act to increase GIP secretion by binding the G-protein coupled receptors GPR40 and GPR119 present on intestinal K-cells. The stimulation is dependent on adenyl cyclase and intracellular calcium but the exact mechanism is unknown.
Where:
  FFAR1:fatty acid = complex of FFAR1, FFAR1 ligands
  FFAR1 ligands = any of PALM, pentadecanoate, OLEA, DDCX
  PALM = hexadecanoate
  OLEA = oleate
  DDCX = dodecanoate
  GPR119:monoacylglycerol = complex of Ligands of GPR119, GPR119
  Ligands of GPR119 = any of 1-acyl LPC, oleoyl ethanolamide
  1-acyl LPC = 1-O-acyl-sn-glycero-3-phosphocholine(1+)
References, PMID: 18519800, 16219666, 18202141
Leads to: step 6, step 7

(6) DPP4(39-766) hydrolyzes Glucose-dependent Insulinotropic Polypeptide (GIP)
Inputs: GIP(52-93)
Outputs: GIP(54-93)
Location: extracellular region
Enzyme or catalyst: DPP4(39-766), serine-type endopeptidase activity (EC 3.4.21.-)
Dipeptidyl Peptidase IV (DPP4) cleaves 2 amino acids from the N-terminus of GIP, inactivating it. DPP4 determines the half life of GIP in the bloodstream. It is unknown if the soluble form of DPP4, the membrane-bound form, or both catalyze the cleavage of GIP.
References, PMID: 15584901, 8100523

(7) DPP4(1-766) hydrolyzes Glucose-dependent Insulinotropic Polypeptide (GIP)
Inputs: GIP(52-93)
Outputs: GIP(54-93)
Location: extracellular region
Enzyme or catalyst: DPP4(1-766) [plasma membrane], serine-type endopeptidase activity (EC 3.4.21.-)
Dipeptidyl Peptidase IV (DPP4) cleaves 2 amino acids from the N-terminus of GIP, inactivating it. DPP4 determines the half life of GIP in the bloodstream. It is unknown if the soluble form of DPP4, the membrane-bound form, or both catalyze the cleavage of GIP.
References, PMID: 15584901, 8100523

Participating genes (13): DPP4, FFAR1, GATA4, GIP, GPR119, ISL1, PAX6, PCSK1, SEC11A, SEC11C, SPCS1, SPCS2, SPCS3